Relations of Homo sapiens BACH2 in Comparative Toxicogenomics Database, through Pathway Commons
This database curates links between chemicals and genes. Its gene-to-gene pairs are inferred by rule, often only because both genes are linked to the same chemical, so the cited papers may not show a direct effect.

BACH2 has its expression controlled by NOG [PMID 27188386]; TGFB1 [PMID 30165855].
BACH2 is affected by (-)-anisomycin [PMID 24247028]; 17beta-estradiol [PMID 30165855]; 4,4'-sulfonyldiphenol [PMID 30616060]; Arsenic Trioxide [PMID 15725085]; BKM120 [PMID 36139627]; CGP 52608 [PMID 28238834]; N(alpha)-methyl-L-tryptophan [PMID 31054353]; aflatoxin B1 [PMID 27153756]; aristolochic acid A [PMID 33212167]; benzo[a]pyrene [PMID 27901495]; cyclosporin A [PMID 20106945]; deoxynivalenol [PMID 24247028]; dorsomorphin [PMID 27188386]; doxorubicin [PMID 29803840]; ionomycin [PMID 24247028]; methylmercury chloride [PMID 23179753, 28001369]; paracetamol [PMID 22230336, 29067470, 33387578]; phenylmercury acetate [PMID 26272509]; sotorasib [PMID 36139627]; sunitinib [PMID 31533062]; thapsigargin [PMID 24247028]; trametinib [PMID 36139627]; trichostatin A [PMID 24935251]; urethane [PMID 28818685]; valproic acid [PMID 24935251, 25979313, 26272509, 27188386, 29154799, 37505509].
BACH2 is in a complex with RORA.